Text mining of the figure suggests these Homo sapiens genes: DDIT4, CDC42, ANK1, STK24, MAPK8, MAPK10, MAPK3, MAPK12, MAPK14, MAPK13, MAPK1, MAPK9, MAPK11

Caption: The pheromone response signaling pathway. (A) The main chain of the pheromone pathway downloaded from KEGG, (B) the output of our PathFinder implementation, (C) The color-coding algorithm output for the pheromone pathway [20], (D) the NetSearch program prediction for the pheromone pathway [18]. The interactions that do not exist in the PPIN are shown with dashed edges in (A). Notice that, for (B),(C) and (D) the proteins that were not on the main chain of the pathway, as shown in (A), were not colored.
Paper: PathFinder: mining signal transduction pathway segments from protein-protein interaction networks. Gurkan Bebek, et al. BMC Bioinformatics. 2007;8:335-335. PMC2100073, F4
Pathway figure: The pheromone response signaling pathway
